Reaction: O2 + 4-(tert-Butyl)benzo-1,2-quinone + 4-tert-Butylcatechol <-> 2 H2O (SABIO-RK)

Agaricus bisporus: monophenol monooxygenase (EC 1.14.18.1), PPO2 (O42713). Source: Tyrosinase inhibitory activity of cucumber compounds: enzymes responsible for browning in cucumber (PMID 14664542).
  O2 + 4-(tert-Butyl)benzo-1,2-quinone + 4-tert-Butylcatechol => H2O; inhibited by Nona-2,6-dienal; rate law Noncompetitive inhibition; pH 6.5, 25 °C; concentration(Nona-2,6-dienal) 0 to 0.0023 M, Ki(Nona-2,6-dienal) 0.0034 M, concentration(4-tert-Butylcatechol) 0.0004 to 0.003 M, concentration(unknown compound) 0.0015 mg/ml